A human signalling or metabolic network element (an asterisk marks a variant)

Definition:
MLL-AF4 == ((CDK9,CCNT)+(MLLT1,MLLT3)+DOT1L) => (LMO2,PBX3,RUNX2,SMAD1,KLF3,MEF2C,HOXA9,HOXA10,JMJD1C,HMGA2,KDM6A,SUPT3H,PROM1,FLT3,BMP2K,IGF1R,CDKN1B,CDK14)

Steps:
(1) MLL-AF4 (KMT2A*, AFF1*) forms a complex with ((CDK9,CCNT)+(MLLT1,MLLT3)+DOT1L) ((CDK9, CCNT1, CCNT2)+(MLLT1, MLLT3)+DOT1L).
(2) ((CDK9,CCNT)+(MLLT1,MLLT3)+DOT1L) induces expression of (LMO2,PBX3,RUNX2,SMAD1,KLF3,MEF2C,HOXA9,HOXA10,JMJD1C,HMGA2,KDM6A,SUPT3H,PROM1,FLT3,BMP2K,IGF1R,CDKN1B,CDK14).

Variants:
- 4297v1 (MLL-AF4)  MLL-AF4 fusion
- 4299v1 (MLL-AF4)  MLL-AF4 fusion

Genes:
- KMT2A; lysine methyltransferase 2A (GeneID 4297)
- AFF1; AF4/FMR2 family member 1 (GeneID 4299)
- CDK9; cyclin dependent kinase 9 (GeneID 1025)
- CCNT1; cyclin T1 (GeneID 904)
- CCNT2; cyclin T2 (GeneID 905)
- MLLT1; MLLT1, super elongation complex subunit (GeneID 4298)
- MLLT3; MLLT3, super elongation complex subunit (GeneID 4300)
- DOT1L; DOT1 like histone lysine methyltransferase (GeneID 84444)
- LMO2; LIM domain only 2 (GeneID 4005)
- PBX3; PBX homeobox 3 (GeneID 5090)
- RUNX2; runt related transcription factor 2 (GeneID 860)
- SMAD1; SMAD family member 1 (GeneID 4086)
- KLF3; Kruppel like factor 3 (GeneID 51274)
- MEF2C; myocyte enhancer factor 2C (GeneID 4208)
- HOXA9; homeobox A9 (GeneID 3205)
- HOXA10; homeobox A10 (GeneID 3206)
- JMJD1C; jumonji domain containing 1C (GeneID 221037)
- HMGA2; high mobility group AT-hook 2 (GeneID 8091)
- KDM6A; lysine demethylase 6A (GeneID 7403)
- SUPT3H; SPT3 homolog, SAGA and STAGA complex component (GeneID 8464)
- PROM1; prominin 1 (GeneID 8842)
- FLT3; fms related tyrosine kinase 3 (GeneID 2322)
- BMP2K; BMP2 inducible kinase (GeneID 55589)
- IGF1R; insulin like growth factor 1 receptor (GeneID 3480)
- CDKN1B; cyclin dependent kinase inhibitor 1B (GeneID 1027)
- CDK14; cyclin dependent kinase 14 (GeneID 5218)

The network described above: MLL-AF4 fusion to transcriptional activation
KEGG network element N00119, Homo sapiens
Type: Variant

Network maps:
- Transcription (cancer) (nt06240)

Diseases:
- B-cell acute lymphoblastic leukemia (H00001)

References:
- Guenther MG et al. Aberrant chromatin at genes encoding stem cell regulators in human mixed-lineage leukemia. Genes Dev 22:3403-8 (2008) doi:10.1101/gad.1741408
- Slany RK. The molecular biology of mixed lineage leukemia. Haematologica 94:984-93 (2009) doi:10.3324/haematol.2008.002436
- Xia ZB et al. The MLL fusion gene, MLL-AF4, regulates cyclin-dependent kinase inhibitor CDKN1B (p27kip1) expression. Proc Natl Acad Sci U S A 102:14028-33 (2005) doi:10.1073/pnas.0506464102
